Pathway figure: Reduced nicotinamide adenine dinucleotide phosphate in redox balance and diseases: a friend or foe?
Paper: Reduced nicotinamide adenine dinucleotide phosphate in redox balance and diseases: a friend or foe?. Nirmala Koju, et al. Acta Pharmacol Sin. 2022 Aug;43(8):1889-1904. PMC9343382, F1
Candidate Homo sapiens genes, from OCR of the figure and alias matching: NAMPT, NRK, NAPRT, QPRT, ACMSD

Caption: NAD+synthesis via salvage pathway using NAM or NR, de novo pathway using tryptophan and preiss-handler pathway using NA as the precursors. NAD+, nicotinamide adenine dinucleotide, NAM, nicotinamide; NMN, nicotinamide mononucleotide; NR, nicotinamide riboside; NRK, NR kinase; NA, nicotinic acid; TDO, tryptophan 2,3-dioxygenase; IDO, indoleamine 2,3-dioxygenase; KFase, kynurenine formamidase; K3H, kynurenine‐3‐hydroxylase; AMS, 2‐amino‐3‐muconate‐semialdehyde; ACMS, 2‐amino‐3‐carboxy‐muconate‐semialdehyde; ACMSD, ACMS decarboxylase; NAMN, nicotinic acid mononucleotide; QPRT, quinolinate phosphoribosyltransferase; PRPP, phosphoribosyl pyrophosphate; NAAD, nicotinic acid adenine dinucleotide; NAPRT, nicotinic acid phosphoribosyltransferase; NMNAT, nicotinamide mononucleotide adenylyltransferase; NADSYN, NAD+ synthetases.
